MNXR168228: sulfite reductase (coenzyme F420)

Reaction: 3 oxidized coenzyme F420-(gamma-L-Glu)(n) + hydrogen sulfide + 3 H2O = 3 reduced coenzyme F420-(gamma-L-Glu)(n) + sulfite
Not balanced or not checked.
Compounds:
- oxidized coenzyme F420-(gamma-L-Glu)(n) (MNXM1088840; rheaP:12939)
- hydrogen sulfide (MNXM1366460; chebi:29919), HS, charge -1, SMILES [H][S-]
- H2O (WATER; mnx:WATER), H2O, charge 0, SMILES [H]O[H]
- reduced coenzyme F420-(gamma-L-Glu)(n) (MNXM1088898; rheaP:14378)
- sulfite (MNXM726339; chebi:17359), O3S, charge -2, SMILES O=S([O-])[O-]
EC numbers: 1.8.98.3 (sulfite reductase (coenzyme F420))

The same reaction in each source database:
- Rhea 42808: 3 oxidized coenzyme F420-(gamma-L-Glu)(n) + hydrogen sulfide + 3 H2O + 2 H(+) = 3 reduced coenzyme F420-(gamma-L-Glu)(n) + sulfite
